An enzyme

## Reaction
2 hydroxylamine + 2 NAD+ = hyponitrous acid + 2 NADH + 2 H+

## Reactions in KEGG
2 Hydroxylamine + 2 NAD+ <=> Hyponitrite + 2 NADH + 2 H+ (R00023)

## Substrates
hydroxylamine; NAD+

## Products
hyponitrous acid; NADH; H+

This enzyme is hyponitrite reductase.
EC 1.7.1.5
Class: Oxidoreductases > Acting on other nitrogenous compounds as donors > With NAD+ or NADP+ as acceptor
Systematic name: hydroxylamine:NAD+ oxidoreductase
Also called: NADH2:hyponitrite oxidoreductase

## Comment
A metalloprotein.

## History
EC 1.7.1.5 created 1961 as EC 1.6.6.6, transferred 2002 to EC 1.7.1.5

## References
Medina et al. Hyponitrite reductase in Neurospora. Nature (Lond) 179:533-534 (1957)
